Type: complex
Organism: Homo sapiens

Targets:
[this complex] destabilizes 60S cytosolic large ribosomal subunit (complex) by ubiquitination. PMID 30940912

Regulator: RQC complex
Identifier: SIGNOR-C559
Members: LTN1, NEMF, VCP, NPLOC4, TCF25, UFD1